SynGO synapse annotation of Atp6v1g2
Organism: Mus musculus
Type: Gene Ontology causal activity model
Rationale: This annotation is part of a systematic annotation of all synaptic vesicle V-ATPases. Rationale: The luminal V-ATPase is known to be present in the membrane of synaptic vesicles where it drives the import of neurotransmitter molecules via a range of antiporter protein complexes (PMID:28383767). The mammalian V-ATPases consists of a peripheral V1 domain and an integral V0 domain that together play a role in synaptic vesicle proton loading (PMID: 16524922, 32165585). The V1 domain is known to be involved in ATP hydrolysis while the V0 domain is known to be involved in proton translocation across the synaptic vesicle membrane. The annotated paper explores the role of V-ATPase in synaptic vesicle proton loading with regards to synaptic vesicle endo/exocytosis. Figure 1B: V-ATPase tagged subunits expressed in hippocampal neurons shows a punctate fluorescent pattern and colocalises with presynaptic marker Synaptobrevin2-pHluorin (Syb2-pHl) indicating a localisation in presynaptic boutons. Figure 4A and S4: Fluorescence recovery curves of GFP-V1B2 show a decrease in ampltidue in silence conditions (0 mM Ca2+, 1 mM TTX) compared to a depolarised condition (45 mM K+). Similar profiles were observed for subunits GFP-V1A and GFP-V1H. Upon lumenal pH neutralisation (NH4Cl) and alkalinization (FCCP) conditions, fluorescence recovery of GFP-V1B2 is almost completely abolished indicating a crucial role of intravesicular pH as a regulator of V-ATPase assembly at presynaptic boutons. Figure 5A-C: A significant decrease in cumulative exocytosis amplitude is observed in the presence of SaliPhe (70% for V0c-pHl and 65% for Syb2-pHl) indicating that pharmocologically locking the assembly of V-ATPase leads to a decline in release. Figure 7E: Schematic depicts the role of V-ATPase assembly/disassembly in NT uptake coupled to the SV exo/endocytosis cycle.". Experimental description: Dissociated hippocampal cultures from postnatal day 0
Gene products: Atp6v1g2

Annotated activities:
1. activity of Atp6v1g2 [cell-based assay, fluorescence recovery after photobleaching, over expression analysis, pharmacological assay: PMID 28793259]
   part of: synaptic vesicle lumen acidification (occurs in hippocampal formation) [PMID 28793259]